Transcription factor: RFX5 (regulatory factor X5)
Species: Homo sapiens
Database: OmniPath curated transcription factor targets

Targets, with the resources that list them (213):
- ADD2: ENCODE-distal
- ADGRE1: ENCODE-distal
- AFAP1L2: ENCODE-distal
- AHNAK: DoRothEA, ENCODE-proximal, ReMap
- AKT1S1: ENCODE-proximal
- ANKRD30BL (ankyrin repeat domain 30B like): ENCODE-proximal
- APH1A: ENCODE-distal
- APOBR: ENCODE-distal
- APOC1: DoRothEA, ENCODE-proximal, ReMap
- APOE: ENCODE-proximal
- APTX: DoRothEA, ENCODE-proximal, ReMap
- ARAP1: DoRothEA, ENCODE-proximal, HOCOMOCO, ReMap
- B2M: ARACNe-GTEx, DoRothEA, ENCODE-proximal, ReMap
- BCL2: ENCODE-distal
- BCLAF1: ENCODE-distal
- BLOC1S3: ENCODE-proximal
- BRCA1: DoRothEA, ENCODE-distal, ReMap
- BTN2A1: ARACNe-GTEx, DoRothEA, ENCODE-proximal, HOCOMOCO, ReMap
- BTN2A2: ARACNe-GTEx, DoRothEA, ENCODE-proximal, HOCOMOCO, ReMap
- BTN2A3P: ENCODE-proximal
- BTN3A1: ARACNe-GTEx, DoRothEA, ENCODE-proximal, HOCOMOCO, ReMap
- BTN3A2: ARACNe-GTEx, DoRothEA, ENCODE-proximal, HOCOMOCO, ReMap
- BTN3A3: DoRothEA, ENCODE-proximal, HOCOMOCO, ReMap
- CALML5: ENCODE-distal
- CAPS: ENCODE-distal
- CCL22: ENCODE-distal
- CCNG2: ENCODE-proximal
- CD7: ENCODE-distal
- CD70: ENCODE-distal
- CD74: ARACNe-GTEx, DoRothEA, ENCODE-proximal, HOCOMOCO, KEGG, ReMap
- CD79A: ENCODE-distal
- CDKN2D: ENCODE-proximal
- CDNF: DoRothEA, ENCODE-proximal, HOCOMOCO, ReMap
- CDS2: DoRothEA, ENCODE-distal, ReMap
- CKS2: ENCODE-proximal
- COL1A2: CollecTRI, DoRothEA, DoRothEA-A, ExTRI, HTRI, HTRIdb, TRRUST; PMID 12968017, 15247294, 16464847, 23079621
- COL5A3: ENCODE-distal
- COX14 (cytochrome c oxidase assembly factor COX14): ENCODE-proximal
- CR2: CollecTRI, DoRothEA, HTRI, HTRIdb; PMID 12444129
- CTCFL: ENCODE-distal
- CTSS: ENCODE-distal
- CTXN1: ENCODE-distal
- DENND1C: ENCODE-distal
- DMPK: ENCODE-distal
- DNAJC30: ENCODE-distal
- DOK7: ENCODE-distal
- DSCR4 (Down syndrome critical region 4): ENCODE-distal
- DSCR8: ENCODE-distal
- DSE: DoRothEA, ENCODE-proximal, ReMap
- DYNC1H1: ENCODE-distal
- EBI3: ENCODE-distal
- EIF3B (eukaryotic translation initiation factor 3 subunit B): ENCODE-distal
- EPB41L2: ENCODE-distal
- EPS15: DoRothEA, ENCODE-proximal, ReMap
- ERBB3: ENCODE-distal
- ETFB: ENCODE-distal
- FADS3: ENCODE-distal
- FAHD2B: ENCODE-distal
- FANCG: ENCODE-proximal
- FCER2 (Fc epsilon receptor II): ENCODE-distal
- FERMT1: ENCODE-distal
- FMN1: ENCODE-distal
- FNBP1: ENCODE-distal
- FUT3: ENCODE-distal
- FZD2 (frizzled class receptor 2): ENCODE-distal
- GART: DoRothEA, ENCODE-proximal, ReMap
- GATAD2A: DoRothEA, ENCODE-proximal, HOCOMOCO, ReMap
- GLP2R: ENCODE-proximal
- GPCPD1: ENCODE-distal
- GPD1: ENCODE-proximal
- GPR55: ENCODE-distal
- GTPBP2: ENCODE-distal
- HAUS5: DoRothEA, ENCODE-proximal, HOCOMOCO, ReMap
- HCP5: DoRothEA, ENCODE-proximal, ReMap
- HDAC2: CollecTRI, DoRothEA, TRRUST; PMID 16464847
- HLA-A: ENCODE-proximal
- HLA-B: ENCODE-proximal
- HLA-C: ENCODE-proximal
- HLA-DMA (major histocompatibility complex, class II, DM alpha): ARACNe-GTEx, CollecTRI, DoRothEA, ENCODE-distal, ENCODE-proximal, KEGG, TRRUST; PMID 11258423, 7495736
- HLA-DMB: ARACNe-GTEx, CollecTRI, DoRothEA, ENCODE-distal, ENCODE-proximal, HOCOMOCO, KEGG, TRRUST; PMID 11258423, 7495736
- HLA-DOA: ARACNe-GTEx, CollecTRI, DoRothEA, ENCODE-proximal, KEGG, TRRUST; PMID 11258423
- HLA-DOB: CollecTRI, DoRothEA, ENCODE-proximal, KEGG, TRRUST; PMID 11258423
- HLA-DPA1: ARACNe-GTEx, CollecTRI, DoRothEA, ENCODE-distal, ENCODE-proximal, KEGG, TRRUST; PMID 11258423
- HLA-DPB1: ARACNe-GTEx, CollecTRI, DoRothEA, ENCODE-distal, ENCODE-proximal, KEGG, TRRUST; PMID 11258423
- HLA-DQA1: CollecTRI, DoRothEA, ENCODE-distal, ENCODE-proximal, KEGG, TRRUST; PMID 11258423
- HLA-DQA2: CollecTRI, DoRothEA, ENCODE-distal, KEGG, TRRUST; PMID 11258423
- HLA-DQB1: CollecTRI, DoRothEA, ENCODE-distal, ENCODE-proximal, HOCOMOCO, KEGG, TRRUST; PMID 11258423, 18723135
- HLA-DQB2: CollecTRI, DoRothEA, TRRUST; PMID 11258423
- HLA-DRA: CollecTRI, DoRothEA, DoRothEA-A, ENCODE-distal, ENCODE-proximal, GOA, HOCOMOCO, IntAct, KEGG, SIGNOR, TRRUST; PMID 10586057, 11258423, 7744245
- HLA-DRB1: ARACNe-GTEx, CollecTRI, DoRothEA, ENCODE-distal, ENCODE-proximal, KEGG, TRRUST; PMID 11258423, 18723135
- HLA-DRB3: CollecTRI, DoRothEA, KEGG, TRRUST; PMID 11258423
- HLA-DRB4: CollecTRI, DoRothEA, KEGG, TRRUST; PMID 11258423
- HLA-DRB5 (major histocompatibility complex, class II, DR beta 5): CollecTRI, DoRothEA, ENCODE-proximal, KEGG, TRRUST; PMID 11258423
- HLA-E: CollecTRI, DoRothEA, ENCODE-proximal, ExTRI, HTRI, HTRIdb, NTNU.Curated; PMID 10779326, 11258423, 12618906, 12697811, 14678199, 17611194, 8717517, 9401005 and 1 more
- HLA-F: CollecTRI, DoRothEA, ENCODE-proximal, HTRI, HTRIdb; PMID 14678199
- HMSD: ENCODE-distal
- HNRNPUL2: DoRothEA, ENCODE-proximal, HOCOMOCO, ReMap
- HSH2D: ENCODE-distal
- HSPA14: ENCODE-proximal
- ICAM3 (intercellular adhesion molecule 3): ENCODE-distal
- IFNG: CollecTRI, DoRothEA, ExTRI, TRRUST; PMID 12968017, 15247294
- IL12RB1: ENCODE-distal
- INSIG1 (insulin induced gene 1): ENCODE-distal
- IP6K2: DoRothEA, ENCODE-proximal, ReMap
- IRAG2: ENCODE-distal
- KDM4A: ENCODE-proximal
- KDM5B: ENCODE-distal
- KLF1: ENCODE-distal
- LAMA3: ENCODE-distal
- LRRC51: ENCODE-proximal
- LTBP4: DoRothEA, ENCODE-proximal, ReMap
- LY86 (lymphocyte antigen 86): ENCODE-distal
- MAST3: DoRothEA, ENCODE-proximal, ReMap
- MEIOB: ENCODE-distal
- MIA: DoRothEA, ENCODE-proximal, ReMap
- MOG: DoRothEA, ENCODE-proximal, ReMap
- MR1: ARACNe-GTEx, DoRothEA, ENCODE-proximal, HOCOMOCO, ReMap
- MS4A1: ENCODE-distal
- MTF2: ENCODE-distal
- MXD1: ENCODE-proximal
- MXI1: DoRothEA, ENCODE-proximal, ReMap
- MYBPC2: DoRothEA, ENCODE-proximal, ReMap
- MYH14: DoRothEA, ENCODE-proximal, ReMap
- MYO16: ENCODE-distal
- NASP: DoRothEA, ENCODE-proximal, ReMap
- NECTIN4: ENCODE-distal
- NIBAN3 (niban apoptosis regulator 3): ENCODE-distal
- NOP53: ENCODE-distal
- NOTUM: ENCODE-distal
- NTM: ENCODE-distal
- NUCLEOLIN: ENCODE-distal
- NUMA1: ENCODE-proximal
- P2RY11: ENCODE-distal
- P2RY8: ENCODE-distal
- PARVG (parvin gamma): ENCODE-proximal
- PCF11: ENCODE-proximal
- PDXP: ENCODE-proximal
- PJA2: DoRothEA, ENCODE-proximal, ReMap
- PLCG2: ENCODE-distal
- PMF1 (polyamine modulated factor 1): ENCODE-proximal
- PNKP: DoRothEA, ENCODE-proximal, ReMap
- PNRC2: DoRothEA, ENCODE-proximal, ReMap
- PPP2R5D: DoRothEA, ENCODE-proximal, ReMap
- PRDM10: DoRothEA, ENCODE-proximal, ReMap
- PRDM10-DT (PRDM10 divergent transcript): ENCODE-proximal
- PRKCB (protein kinase C beta): ENCODE-distal
- PRNP: ENCODE-distal
- PROM2: ENCODE-distal
- PSMB8: ARACNe-GTEx, DoRothEA, ENCODE-proximal, HOCOMOCO, ReMap
- PSMB9: ARACNe-GTEx, DoRothEA, ENCODE-distal, ENCODE-proximal, ReMap
- PSMD3: DoRothEA, ENCODE-proximal, HOCOMOCO, ReMap
- PSMG2: ENCODE-distal
- PTPN7: ENCODE-distal
- PTPRS: ENCODE-distal
- RAB3IL1: ENCODE-distal
- RAB4B: DoRothEA, ENCODE-proximal, HOCOMOCO, ReMap
- RAP2A: ENCODE-proximal
- RECQL5: ENCODE-distal
- RFPL4B: ENCODE-distal
- RFX5: CollecTRI, ENCODE-proximal, ExTRI; PMID 12697811
- RGS1: ENCODE-distal
- RGS13: ENCODE-distal
- RIPOR3: ENCODE-distal
- RMI2: ENCODE-distal
- RPL12: ENCODE-distal
- RPL13A: ENCODE-distal
- SAMSN1: ENCODE-distal
- SDR42E1: ENCODE-distal
- SERPINB10: ENCODE-distal
- SFRP1 (secreted frizzled related protein 1): ENCODE-distal
- SGIP1: ENCODE-distal
- SLC13A3: ENCODE-distal
- SLC35D4 (solute carrier family 35 member D4): ENCODE-distal
- SLC39A5: ENCODE-distal
- SLC4A1: ENCODE-distal
- SMARCD2: DoRothEA, ENCODE-proximal, ReMap
- SNRPA: ENCODE-proximal
- SON: DoRothEA, ENCODE-proximal, ReMap
- SOX12: DoRothEA, ENCODE-proximal, HOCOMOCO, ReMap
- SP140: ENCODE-distal
- SPDL1: ENCODE-distal
- SPI1: ENCODE-distal
- ST6GALNAC1: ENCODE-distal
- SULT2A1: ENCODE-distal
- TAF10: ENCODE-proximal
- TAP1: DoRothEA, ENCODE-proximal, ReMap
- TAP2: ARACNe-GTEx, DoRothEA, ENCODE-proximal, ReMap
- TBC1D17: ENCODE-proximal
- TKFC (triokinase and FMN cyclase): ENCODE-distal
- TMEM119: ENCODE-distal
- TNFAIP8: DoRothEA, ENCODE-proximal, ReMap
- TNFSF9: DoRothEA, ENCODE-proximal, ReMap
- TOMT: ENCODE-proximal
- TOP2B: ARACNe-GTEx, DoRothEA, ENCODE-proximal, ReMap
- TPP1: DoRothEA, ENCODE-proximal, HOCOMOCO, ReMap
- TRAPPC6A: ENCODE-proximal
- TRIM26: ARACNe-GTEx, DoRothEA, ENCODE-proximal, ReMap
- TRIM69: DoRothEA, ENCODE-proximal, ReMap
- TSPYL2: ENCODE-proximal
- TSPYL4: ENCODE-proximal
- TTC9C: DoRothEA, ENCODE-proximal, HOCOMOCO, ReMap
- UBASH3A: ENCODE-distal
- USP20: ENCODE-distal
- VCP: DoRothEA, ENCODE-proximal, ReMap
- WDR54: ENCODE-distal
- XG: ENCODE-distal
- YWHAQ: DoRothEA, ENCODE-proximal, ReMap
- ZKSCAN2: ENCODE-distal
- ZNF429: ENCODE-proximal
- ZNF460: ENCODE-distal
- ZNF587: ENCODE-distal
- ZNF672: DoRothEA, ENCODE-proximal, HOCOMOCO, ReMap
- ZNF805: ENCODE-distal
